Early dynamic changes to monocytes following major surgery are associated with subsequent infections
Early dynamic changes to monocytes following major surgery are associated with subsequent infections. Timothy Arthur Chandos Snow, et al. Front Immunol. 2024;15:1352556. PMC11035723, F1

Summary of potential druggable monocyte and T-lymphocyte immune pathway targets assessed. Assessment of a panel of druggable immune targets and associated pathways typically associated with immunosuppression in sepsis underpinning the commonality in the immune response to surgery and sepsis. CD, cluster of differentiation; HLA-DR, human leukocyte antigen–DR isotype; LD, live/dead; CCR2, C-C motif chemokine receptor 2; CXCR4, CXC motif chemokine receptor 4; IL, interleukin; CTLA-4, cytotoxic T-lymphocyte–associated protein 4; TCR, T-cell receptor, PD-1, programmed cell death protein-1; PD-L1, programmed death-ligand 1.

Automatic matches of the figure's words to Homo sapiens gene names (unchecked): CD86, CD80, CCR2, CCR4, CTLA4, CD28, IL7R
